Subunit: AHCYL2
Organism: Homo sapiens

Complexes listed under this subunit:
1. AHCYL2 x4 [PDB; PDB:3gvp]